EC 3.2.1.97: endo-alpha-N-acetylgalactosaminidase

Reaction catalysed:
- a 3-O-[beta-D-galactosyl-(1->3)-N-acetyl-alpha-D-galactosaminyl]-L-seryl-[protein] + H2O = beta-D-galactosyl-(1->3)-N-acetyl-D-galactosamine + L-seryl-[protein]
- a 3-O-[beta-D-galactosyl-(1->3)-N-acetyl-alpha-D-galactosaminyl]-L-threonyl-[protein] + H2O = beta-D-galactosyl-(1->3)-N-acetyl-D-galactosamine + L-threonyl-[protein]
Other names: D-galactosyl-3-(N-acetyl-alpha-D-galactosaminyl)-L-serine mucinaminohydrolase; D-galactosyl-N-acetyl-alpha-D-galactosamine D-galactosyl-N-acetyl-galactosaminohydrolase; endo-alpha-acetylgalactosaminidase; endo-alpha-GalNAc-ase; endo-alpha-N-acetyl-D-galactosaminidase; glycopeptide alpha-N-acetylgalactosaminidase; mucinaminylserine mucinaminidase
Comments:
- The enzyme catalyzes the liberation of Gal-(1->3)-beta-GalNAc alpha-linked to serine or threonine residues of mucin-type glycoproteins.
- EngBF from Bifidobacterium longum specifically acts on core 1-type O-glycan to release the disaccharide Gal-(1->3)-beta-GalNAc.
- The enzymes from Clostridium perfringens, Enterococcus faecalis, Propionibacterium acnes and Alcaligenes faecalis show broader specificity (e.g. release of the core 2 trisaccharide Gal-(1->3)-beta-(GlcNAc-(1->6)-beta)-GalNAc or the core 3 disaccharide GlcNAc-(1->3)-beta-GalNAc).
- The enzyme may play an important role in the degradation and utilization of mucins having core 1 O-glycan.
- Formerly EC 3.2.1.110.
Class: Hydrolases (EC 3.-.-.-) > Glycosylases (EC 3.2.-.-) > Glycosidases, i.e. enzymes hydrolyzing O- and S-glycosyl compounds (EC 3.2.1.-)
Rhea reactions: a 3-O-[beta-D-galactosyl-(1->3)-N-acetyl-alpha-D-galactosaminyl]-L-seryl-[protein] + H2O = beta-D-galactosyl-(1->3)-N-acetyl-D-galactosamine + L-seryl-[protein] (RHEA:30983); a 3-O-[beta-D-galactosyl-(1->3)-N-acetyl-alpha-D-galactosaminyl]-L-threonyl-[protein] + H2O = beta-D-galactosyl-(1->3)-N-acetyl-D-galactosamine + L-threonyl-[protein] (RHEA:54540)

Swiss-Prot proteins (3 in 3 organisms):
- Renibacterium salmoninarum (strain ATCC 33209 / DSM 20767 / JCM 11484 / NBRC 15589 / NCIMB 2235): RSal33209_1326 (A9WNA0)
- Streptococcus pneumoniae (strain ATCC BAA-255 / R6): spr0328 (Q8DR60)
- Streptococcus pneumoniae serotype 4 (strain ATCC BAA-334 / TIGR4): SP_0368 (Q2MGH6)
